# Streptokinase (INN)
KEGG drug D06879
Also called: Streptase (TN)

Properties:
  Source: Streptococcus

Efficacy:
  Thrombolytic, Plasminogen activator

Interactions:
  Drug interaction

Class:
  Blood modifier agent
  DG01950  Antithrombotic agent
  DG01707  Fibrinolytic

Classification:
  Anatomical Therapeutic Chemical (ATC) classification > B BLOOD AND BLOOD FORMING ORGANS > B01 ANTITHROMBOTIC AGENTS > B01A ANTITHROMBOTIC AGENTS > B01AD Enzymes > B01AD01 Streptokinase
  Drug groups > Blood modifier agent > DG01950  Antithrombotic agent > DG01707  Fibrinolytic

Comment:
  See streptokinase A
  changing plasminogen into plasmine (activator of fibrinolysis)
  ATC code: B01AD01

Cross-references:
  CAS: 9002-01-1
  PubChem: 49661779
